ADH6 (SGD:S000004937)
Organism: Saccharomyces cerevisiae S288C
Type: Gene Ontology causal activity model

Annotated activities:
- ADH6 has alcohol dehydrogenase (NADP+) activity [direct assay: PMID 11742541]
- ADH6 has hydroxymethylfurfural reductase (NADH) activity [mutant phenotype: PMID 16652391]
- ADH6 has hydroxymethylfurfural reductase (NADPH) activity [mutant phenotype: PMID 16652391]
- ADH6 acts in alcohol metabolic process [direct assay: PMID 11742541]
- ADH6 acts in furaldehyde metabolic process [mutant phenotype: PMID 16652391]
- ADH6 acts in aldehyde metabolic process [direct assay: PMID 11742541]
- ADH6 has zinc ion binding [automatically integrated combinatorial: PMID 30358795]
Other statements:
- ADH6 has no recorded location [no data found: GO_REF:0000015]